MNXR118656: cysteine desulfurase

Reaction: L-alanine + an S-sulfanyl-[cysteine desulfurase]-S-sulfanyl-[disordered-form scaffold protein] complex = a [cysteine desulfurase]-S-sulfanyl-[disordered-form scaffold protein] complex + L-cysteine
Not balanced or not checked.
Compounds:
- L-alanine (MNXM1105732; chebi:57972), C3H7NO2, charge 0, SMILES C[C@H]([NH3+])C(=O)[O-]
- an S-sulfanyl-[cysteine desulfurase]-S-sulfanyl-[disordered-form scaffold protein] complex (MNXM148071; metacycM:S-CD-S-SP-Complex)
- a [cysteine desulfurase]-S-sulfanyl-[disordered-form scaffold protein] complex (MNXM147929; metacycM:CD-S-SP-Complex)
- L-cysteine (MNXM738068; chebi:35235), C3H7NO2S, charge 0, SMILES [NH3+][C@@H](CS)C(=O)[O-]
EC numbers: 2.8.1.7 (cysteine desulfurase)

The same reaction in each source database:
- MetaCyc RXN-14385: L-cysteine + a [cysteine desulfurase]-S-sulfanyl-[disordered-form scaffold protein] complex => L-alanine + an S-sulfanyl-[cysteine desulfurase]-S-sulfanyl-[disordered-form scaffold protein] complex
